glycyl-histidyl-lysine
Rattus norvegicus, Comparative Toxicogenomics Database, MeSH C020905

Interactions in context:
- [glycyl-histidyl-lysine co-treated with Copper] results in increased expression of MMP2 mRNA (PMID 11045606)
- [glycyl-histidyl-lysine co-treated with Copper] results in increased secretion of MMP2 protein (PMID 11045606)
- [glycyl-histidyl-lysine co-treated with Copper] results in increased secretion of TIMP1 protein (PMID 11045606)
- [glycyl-histidyl-lysine co-treated with Copper] results in increased secretion of TIMP2 protein (PMID 11045606)
